Lipopolysaccharide biosynthesis in Chlorobaculum parvum (strain DSM 263 / NCIMB 8327) (Chlorobium vibrioforme subsp. thiosulfatophilum)

Class: Bacterial outer membrane biogenesis

Member: 3-deoxy-manno-octulosonate cytidylyltransferase, gene kdsB (Cpar_0372), UniProt B3QL08, EC 2.7.7.38
  3-deoxy-alpha-D-manno-oct-2-ulosonate + CTP = CMP-3-deoxy-beta-D-manno-octulosonate + diphosphate [RHEA:23448]
  Location: Cytoplasm
  Evidence for the pathway: by sequence model
